Organism: Escherichia coli K-12 MG1655
Source: sRNATarBase 3

Targets (1):
- csrA, carbon storage regulator: Protein target

Small RNA: csrB
Regulator gene: ncRNA
